Ethylnitrosourea
Oryzias latipes, Comparative Toxicogenomics Database, MeSH D005038

Ethylnitrosourea results in increased mutagenesis of exon:
- BLM, DICER1, PRKN, SIRT1, TP53 (PMID 17156454)

Ethylnitrosourea results in increased mutagenesis of gene:
- WDR55 (PMID 18769712)
